One subsystem of iSbBS512_1146, a genome-scale metabolic model of Shigella boydii CDC 3083-94: 133 reactions and 52 genes.

reaction | equation | compartment | EC | gene rule | PMID
3-oxoacyl-[acyl-carrier-protein] reductase (n-C4:0) | Acetoacetyl-ACP + H+ + NADPH <=> (3R)-3-Hydroxyacyl-[acyl-carrier protein] + NADP+ | cytosol | 1.1.1.100 | fabG | -
3-hydroxyacyl-[acyl-carrier-protein] dehydratase (n-C4:0) | (3R)-3-Hydroxyacyl-[acyl-carrier protein] => But-2-enoyl-[acyl-carrier protein] + H2O | cytosol | 4.2.1.58 | fabA or fabZ | -
Enoyl-[acyl-carrier-protein] reductase (NADH) (n-C4:0) | But-2-enoyl-[acyl-carrier protein] + H+ + NADH => Butyryl-ACP (n-C4:0ACP) + NAD+ | cytosol | 2.3.1.- | fabI | -
3-oxoacyl-[acyl-carrier-protein] synthase (n-C6:0) | Butyryl-ACP (n-C4:0ACP) + H+ + Malonyl-[acyl-carrier protein] => 3-Oxohexanoyl-[acyl-carrier protein] + Acyl carrier protein + CO2 | cytosol | 2.3.1.86 | fabF or fabB | -
3-oxoacyl-[acyl-carrier-protein] reductase (n-C6:0) | 3-Oxohexanoyl-[acyl-carrier protein] + H+ + NADPH <=> (R)-3-Hydroxyhexanoyl-[acyl-carrier protein] + NADP+ | cytosol | 2.3.1.86, 2.3.1.-, 2.3.1.85, 1.1.1.100 | fabG | -
3-hydroxyacyl-[acyl-carrier-protein] dehydratase (n-C6:0) | (R)-3-Hydroxyhexanoyl-[acyl-carrier protein] => H2O + Trans-Hex-2-enoyl-[acyl-carrier protein] | cytosol | 2.3.1.85, 4.2.1.58, 2.3.1.86, 4.2.1.59, 2.3.1.- | fabA or fabZ | -
Enoyl-[acyl-carrier-protein] reductase (NADH) (n-C6:0) | H+ + NADH + Trans-Hex-2-enoyl-[acyl-carrier protein] => Hexanoyl-ACP (n-C6:0ACP) + NAD+ | cytosol | 2.3.1.- | fabI | -
3-oxoacyl-[acyl-carrier-protein] synthase (n-C8:0) | H+ + Hexanoyl-ACP (n-C6:0ACP) + Malonyl-[acyl-carrier protein] => 3-Oxooctanoyl-[acyl-carrier protein] + Acyl carrier protein + CO2 | cytosol | 2.3.1.86 | fabB or fabF | -
3-oxoacyl-[acyl-carrier-protein] reductase (n-C8:0) | 3-Oxooctanoyl-[acyl-carrier protein] + H+ + NADPH <=> (R)-3-Hydroxyoctanoyl-[acyl-carrier protein] + NADP+ | cytosol | 2.3.1.86, 2.3.1.-, 2.3.1.85, 1.1.1.100 | fabG | -
3-hydroxyacyl-[acyl-carrier-protein] dehydratase (n-C8:0) | (R)-3-Hydroxyoctanoyl-[acyl-carrier protein] => H2O + Trans-Oct-2-enoyl-[acyl-carrier protein] | cytosol | 2.3.1.85, 4.2.1.58, 2.3.1.86, 4.2.1.61, 4.2.1.59, 2.3.1.- | fabA or fabZ | -
Enoyl-[acyl-carrier-protein] reductase (NADH) (n-C8:0) | H+ + NADH + Trans-Oct-2-enoyl-[acyl-carrier protein] => NAD+ + Octanoyl-ACP (n-C8:0ACP) | cytosol | 2.3.1.- | fabI | -
3-oxoacyl-[acyl-carrier-protein] synthase (n-C10:0) | H+ + Malonyl-[acyl-carrier protein] + Octanoyl-ACP (n-C8:0ACP) => 3-Oxodecanoyl-[acyl-carrier protein] + Acyl carrier protein + CO2 | cytosol | 2.3.1.86 | fabB or fabF | -
3-oxoacyl-[acyl-carrier-protein] reductase (n-C10:0) | 3-Oxodecanoyl-[acyl-carrier protein] + H+ + NADPH <=> (R)-3-Hydroxydecanoyl-[acyl-carrier protein] + NADP+ | cytosol | 2.3.1.86, 2.3.1.-, 2.3.1.85, 1.1.1.100 | fabG | -
3-hydroxyacyl-[acyl-carrier-protein] dehydratase (n-C10:0) | (R)-3-Hydroxydecanoyl-[acyl-carrier protein] => H2O + Trans-Dec-2-enoyl-[acyl-carrier protein] | cytosol | 2.3.1.85, 4.2.1.58, 4.2.1.60, 2.3.1.86, 4.2.1.61, 4.2.1.59, 2.3.1.- | fabA or fabZ | -
Enoyl-[acyl-carrier-protein] reductase (NADH) (n-C10:0) | H+ + NADH + Trans-Dec-2-enoyl-[acyl-carrier protein] => Decanoyl-ACP (n-C10:0ACP) + NAD+ | cytosol | 2.3.1.- | fabI | -
3-oxoacyl-[acyl-carrier-protein] synthase (n-C12:0) | Decanoyl-ACP (n-C10:0ACP) + H+ + Malonyl-[acyl-carrier protein] => 3-Oxododecanoyl-[acyl-carrier protein] + Acyl carrier protein + CO2 | cytosol | 2.3.1.86 | fabF or fabB | -
3-oxoacyl-[acyl-carrier-protein] reductase (n-C12:0) | 3-Oxododecanoyl-[acyl-carrier protein] + H+ + NADPH <=> (R)-3-Hydroxydodecanoyl-[acyl-carrier protein] + NADP+ | cytosol | 2.3.1.86, 2.3.1.-, 2.3.1.85, 1.1.1.100 | fabG | -
3-hydroxyacyl-[acyl-carrier-protein] dehydratase (n-C12:0) | (R)-3-Hydroxydodecanoyl-[acyl-carrier protein] => H2O + Trans-Dodec-2-enoyl-[acyl-carrier protein] | cytosol | 2.3.1.85, 4.2.1.58, 4.2.1.60, 2.3.1.86, 4.2.1.61, 4.2.1.59, 2.3.1.- | fabZ or fabA | -
Enoyl-[acyl-carrier-protein] reductase (NADH) (n-C12:0) | H+ + NADH + Trans-Dodec-2-enoyl-[acyl-carrier protein] => Dodecanoyl-ACP (n-C12:0ACP) + NAD+ | cytosol | 2.3.1.- | fabI | -
3-oxoacyl-[acyl-carrier-protein] synthase (n-C14:0) | Dodecanoyl-ACP (n-C12:0ACP) + H+ + Malonyl-[acyl-carrier protein] => 3-Oxotetradecanoyl-[acyl-carrier protein] + Acyl carrier protein + CO2 | cytosol | 2.3.1.86 | fabB or fabF | -
3-oxoacyl-[acyl-carrier-protein] reductase (n-C14:0) | 3-Oxotetradecanoyl-[acyl-carrier protein] + H+ + NADPH <=> (R)-3-Hydroxytetradecanoyl-[acyl-carrier protein] + NADP+ | cytosol | 2.3.1.86, 2.3.1.-, 2.3.1.85, 1.1.1.100 | fabG | -
3-hydroxyacyl-[acyl-carrier-protein] dehydratase (n-C14:0) | (R)-3-Hydroxytetradecanoyl-[acyl-carrier protein] => H2O + Trans-Tetradec-2-enoyl-[acyl-carrier protein] | cytosol | 2.3.1.85, 2.3.1.86, 4.2.1.61, 4.2.1.59, 2.3.1.- | fabA or fabZ | -
Enoyl-[acyl-carrier-protein] reductase (NADH) (n-C14:0) | H+ + NADH + Trans-Tetradec-2-enoyl-[acyl-carrier protein] => Myristoyl-ACP (n-C14:0ACP) + NAD+ | cytosol | 2.3.1.- | fabI | -
3-oxoacyl-[acyl-carrier-protein] synthase (n-C16:0) | H+ + Malonyl-[acyl-carrier protein] + Myristoyl-ACP (n-C14:0ACP) => 3-Oxohexadecanoyl-[acyl-carrier protein] + Acyl carrier protein + CO2 | cytosol | 2.3.1.86 | fabB or fabF | -
3-oxoacyl-[acyl-carrier-protein] reductase (n-C16:0) | 3-Oxohexadecanoyl-[acyl-carrier protein] + H+ + NADPH <=> R-3-hydroxypalmitoyl-[acyl-carrier protein] + NADP+ | cytosol | 2.3.1.86, 2.3.1.-, 2.3.1.85, 1.1.1.100 | fabG | -
3-hydroxyacyl-[acyl-carrier-protein] dehydratase (n-C16:0) | R-3-hydroxypalmitoyl-[acyl-carrier protein] => H2O + Trans-Hexadec-2-enoyl-[acyl-carrier protein] | cytosol | 2.3.1.85, 2.3.1.86, 4.2.1.61, 4.2.1.59, 2.3.1.- | fabA or fabZ | -
Enoyl-[acyl-carrier-protein] reductase (NADH) (n-C16:0) | H+ + NADH + Trans-Hexadec-2-enoyl-[acyl-carrier protein] => NAD+ + Palmitoyl-ACP (n-C16:0ACP) | cytosol | 1.3.1.9 | fabI | -
3-oxoacyl-[acyl-carrier-protein] synthase (n-C18:0) | H+ + Malonyl-[acyl-carrier protein] + Palmitoyl-ACP (n-C16:0ACP) => 3-Oxooctadecanoyl-[acyl-carrier protein] + Acyl carrier protein + CO2 | cytosol | 2.3.1.41 | fabF or fabB | -
3-oxoacyl-[acyl-carrier-protein] reductase (n-C18:0) | 3-Oxooctadecanoyl-[acyl-carrier protein] + H+ + NADPH <=> (R)-3-Hydroxyoctadecanoyl-[acyl-carrier protein] + NADP+ | cytosol | 1.1.1.100 | fabG | -
3-hydroxyacyl-[acyl-carrier-protein] dehydratase (n-C18:0) | (R)-3-Hydroxyoctadecanoyl-[acyl-carrier protein] => H2O + Trans-octadec-2-enoyl-[acyl-carrier protein] | cytosol | 4.2.1.61, 4.2.1.-, 2.3.1.- | fabA or fabZ | -
Enoyl-[acyl-carrier-protein] reductase (NADH) (n-C18:0) | H+ + NADH + Trans-octadec-2-enoyl-[acyl-carrier protein] => NAD+ + Octadecanoyl-ACP (n-C18:0ACP) | cytosol | 1.3.1.9 | fabI | -
Enoyl-[acyl-carrier-protein] reductase (NADPH) (n-C18:0) | H+ + NADPH + Trans-octadec-2-enoyl-[acyl-carrier protein] => NADP+ + Octadecanoyl-ACP (n-C18:0ACP) | cytosol | 1.3.1.10 | fabI | -
Acyl-[acyl-carrier-protein] synthetase (n-C14:0) | Acyl carrier protein + ATP + Tetradecanoate (n-C14:0) => AMP + Myristoyl-ACP (n-C14:0ACP) + Diphosphate | cytosol | 6.2.1.20 | aas and acpP | -
Fatty-acyl-ACP hydrolase | H2O + Myristoyl-ACP (n-C14:0ACP) => Acyl carrier protein + H+ + Tetradecanoate (n-C14:0) | cytosol | 3.1.2.14 | acpH | -
Acyl-[acyl-carrier-protein] synthetase  (n-C14:1) | Acyl carrier protein + ATP + Tetradecenoate (n-C14:1) => AMP + Diphosphate + Cis-tetradec-7-enoyl-[acyl-carrier protein] (n-C14:1) | cytosol | 6.2.1.20 | aas and acpP | -
3-oxoacyl-[acyl-carrier-protein] synthase (n-C16:1) | H+ + Malonyl-[acyl-carrier protein] + Cis-tetradec-7-enoyl-[acyl-carrier protein] (n-C14:1) => 3-oxo-cis-palm-9-eoyl-[acyl-carrier protein] + Acyl carrier protein + CO2 | cytosol | 2.3.1.41 | fabB | -
3-oxoacyl-[acyl-carrier-protein] reductase (n-C16:1) | 3-oxo-cis-palm-9-eoyl-[acyl-carrier protein] + H+ + NADPH => (R)-3-hydroxy-cis-palm-9-eoyl-[acyl-carrier protein] + NADP+ | cytosol | 1.1.1.100 | fabG | -
3-hydroxyacyl-[acyl-carrier-protein] dehydratase (n-C16:1) | (R)-3-hydroxy-cis-palm-9-eoyl-[acyl-carrier protein] => H2O + Trans-3-cis-9-palmitoleoyl-[acyl-carrier protein] | cytosol | 4.2.1.61 | fabZ or fabA | -
Enoyl-[acyl-carrier-protein] reductase (NADH) (n-C16:1) | H+ + NADH + Trans-3-cis-9-palmitoleoyl-[acyl-carrier protein] => Cis-hexadec-9-enoyl-[acyl-carrier protein] (n-C16:1) + NAD+ | cytosol | 1.3.1.9 | fabI | -
3-oxoacyl-[acyl-carrier-protein] synthase (n-C18:1) | H+ + Cis-hexadec-9-enoyl-[acyl-carrier protein] (n-C16:1) + Malonyl-[acyl-carrier protein] => 3-oxo-cis-vacc-11-enoyl-[acyl-carrier protein] + Acyl carrier protein + CO2 | cytosol | 2.3.1.179 | fabF | -
3-oxoacyl-[acyl-carrier-protein] reductase (n-C18:1) | 3-oxo-cis-vacc-11-enoyl-[acyl-carrier protein] + H+ + NADPH => (R)-3-hydroxy-cis-vacc-11-enoyl-[acyl-carrier protein] + NADP+ | cytosol | 1.1.1.100 | fabG | -
3-hydroxyacyl-[acyl-carrier-protein] dehydratase (n-C18:1) | (R)-3-hydroxy-cis-vacc-11-enoyl-[acyl-carrier protein] => H2O + Trans-3-cis-11-vacceoyl-[acyl-carrier protein] | cytosol | 4.2.1.61 | fabA or fabZ | -
Enoyl-[acyl-carrier-protein] reductase (NADH) (n-C18:1) | H+ + NADH + Trans-3-cis-11-vacceoyl-[acyl-carrier protein] => NAD+ + Cis-octadec-11-enoyl-[acyl-carrier protein] (n-C18:1) | cytosol | 1.3.1.9 | fabI | -
Enoyl-[acyl-carrier-protein] reductase (NADPH) (n-C18:1) | H+ + NADPH + Trans-3-cis-11-vacceoyl-[acyl-carrier protein] => NADP+ + Cis-octadec-11-enoyl-[acyl-carrier protein] (n-C18:1) | cytosol | 1.3.1.10 | fabI | -
Acyl-[acyl-carrier-protein] synthetase  (n-C16:0) | Acyl carrier protein + ATP + Hexadecanoate (n-C16:0) => AMP + Palmitoyl-ACP (n-C16:0ACP) + Diphosphate | cytosol | 6.2.1.20 | aas and acpP | -
Fatty-acyl-ACP hydrolase | H2O + Palmitoyl-ACP (n-C16:0ACP) => Acyl carrier protein + H+ + Hexadecanoate (n-C16:0) | cytosol | 3.1.2.14 | acpH | -
Acyl-[acyl-carrier-protein] synthetase  (n-C16:1) | Acyl carrier protein + ATP + Hexadecenoate (n-C16:1) => AMP + Cis-hexadec-9-enoyl-[acyl-carrier protein] (n-C16:1) + Diphosphate | cytosol | - | aas and acpP | -
Fatty-acyl-ACP hydrolase | H2O + Cis-hexadec-9-enoyl-[acyl-carrier protein] (n-C16:1) => Acyl carrier protein + H+ + Hexadecenoate (n-C16:1) | cytosol | 3.1.2.14 | acpH | -
Acyl-[acyl-carrier-protein] synthetase  (n-C18:1) | Acyl carrier protein + ATP + Octadecenoate (n-C18:1) => AMP + Cis-octadec-11-enoyl-[acyl-carrier protein] (n-C18:1) + Diphosphate | cytosol | - | aas and acpP | -
Acyl-[acyl-carrier-protein] synthetase  (n-C18:0) | Acyl carrier protein + ATP + Octadecanoate (n-C18:0) => AMP + Octadecanoyl-ACP (n-C18:0ACP) + Diphosphate | cytosol | 6.2.1.20 | aas and acpP | -
Acyl-[acyl-carrier-protein] synthetase  (n-C12:0) | Acyl carrier protein + ATP + Dodecanoate (n-C12:0) => AMP + Dodecanoyl-ACP (n-C12:0ACP) + Diphosphate | cytosol | 6.2.1. | aas and acpP | -
Fatty-acyl-ACP hydrolase | Dodecanoyl-ACP (n-C12:0ACP) + H2O => Acyl carrier protein + Dodecanoate (n-C12:0) + H+ | cytosol | 3.1.2.21 | acpH | -
Acyl-[acyl-carrier-protein] synthetase  (n-C10:0) | Acyl carrier protein + ATP + Decanoate (n-C10:0) => AMP + Decanoyl-ACP (n-C10:0ACP) + Diphosphate | cytosol | 6.2.1.20 | aas and acpP | -
Fatty-acyl-ACP hydrolase | Decanoyl-ACP (n-C10:0ACP) + H2O => Acyl carrier protein + Decanoate (n-C10:0) + H+ | cytosol | 3.1.2.21 | acpH | -
Acyl-[acyl-carrier-protein] synthetase  (n-C8:0) | Acyl carrier protein + ATP + Octanoate (n-C8:0) => AMP + Octanoyl-ACP (n-C8:0ACP) + Diphosphate | cytosol | 6.2.1. | aas and acpP | -
Fatty-acyl-ACP hydrolase | H2O + Octanoyl-ACP (n-C8:0ACP) => Acyl carrier protein + H+ + Octanoate (n-C8:0) | cytosol | 3.1.2.21 | acpH | -
Enoyl-[acyl-carrier-protein] reductase (NADPH) (n-C16:1) | H+ + NADPH + Trans-3-cis-9-palmitoleoyl-[acyl-carrier protein] => Cis-hexadec-9-enoyl-[acyl-carrier protein] (n-C16:1) + NADP+ | cytosol | 1.3.1.10 | fabI | -
Fatty-acyl-ACP hydrolase | H2O + Cis-tetradec-7-enoyl-[acyl-carrier protein] (n-C14:1) => Acyl carrier protein + H+ + Tetradecenoate (n-C14:1) | cytosol | 3.1.2.14 | acpH | -
Enoyl-[acyl-carrier-protein] reductase (NADPH) (n-C16:0) | H+ + NADPH + Trans-Hexadec-2-enoyl-[acyl-carrier protein] => NADP+ + Palmitoyl-ACP (n-C16:0ACP) | cytosol | 1.3.1.10 | fabI | -
Enoyl-[acyl-carrier-protein] reductase (NADPH) (n-C14:0) | H+ + NADPH + Trans-Tetradec-2-enoyl-[acyl-carrier protein] => Myristoyl-ACP (n-C14:0ACP) + NADP+ | cytosol | 2.3.1.86 | fabI | -
Enoyl-[acyl-carrier-protein] reductase (NADPH) (n-C12:0) | H+ + NADPH + Trans-Dodec-2-enoyl-[acyl-carrier protein] => Dodecanoyl-ACP (n-C12:0ACP) + NADP+ | cytosol | 2.3.1.86 | fabI | -
Enoyl-[acyl-carrier-protein] reductase (NADPH) (n-C10:0) | H+ + NADPH + Trans-Dec-2-enoyl-[acyl-carrier protein] => Decanoyl-ACP (n-C10:0ACP) + NADP+ | cytosol | 2.3.1.86 | fabI | -
Trans-2-decenoyl-ACP isomerase | Trans-Dec-2-enoyl-[acyl-carrier protein] <=> Cis-dec-3-enoyl-[acyl-carrier protein] (n-C10:1) | cytosol | - | fabA | -
3-oxoacyl-[acyl-carrier-protein] synthase (n-C12:1) | Cis-dec-3-enoyl-[acyl-carrier protein] (n-C10:1) + H+ + Malonyl-[acyl-carrier protein] => 3-oxo-cis-dodec-5-enoyl-[acyl-carrier protein] + Acyl carrier protein + CO2 | cytosol | 2.3.1.41 | fabB | -
3-oxoacyl-[acyl-carrier-protein] reductase (n-C12:1) | 3-oxo-cis-dodec-5-enoyl-[acyl-carrier protein] + H+ + NADPH => (R)-3-hydroxy-cis-dodec-5-enoyl-[acyl-carrier protein] + NADP+ | cytosol | 1.1.1.100 | fabG | -
3-hydroxyacyl-[acyl-carrier-protein] dehydratase (n-C12:1) | (R)-3-hydroxy-cis-dodec-5-enoyl-[acyl-carrier protein] => H2O + Trans-3-cis-5-dodecenoyl-[acyl-carrier protein] | cytosol | 4.2.1.61 | fabZ or fabA | -
Enoyl-[acyl-carrier-protein] reductase (NADH) (n-C12:1) | H+ + NADH + Trans-3-cis-5-dodecenoyl-[acyl-carrier protein] => Cis-dodec-5-enoyl-[acyl-carrier protein] (n-C12:1) + NAD+ | cytosol | 1.3.1.9 | fabI | -
3-oxoacyl-[acyl-carrier-protein] synthase (n-C14:1) | Cis-dodec-5-enoyl-[acyl-carrier protein] (n-C12:1) + H+ + Malonyl-[acyl-carrier protein] => 3-oxo-cis-myristol-7-eoyl-[acyl-carrier protein] + Acyl carrier protein + CO2 | cytosol | 2.3.1.41 | fabB | -
3-oxoacyl-[acyl-carrier-protein] reductase (n-C14:1) | 3-oxo-cis-myristol-7-eoyl-[acyl-carrier protein] + H+ + NADPH => (R)-3-hydroxy-cis-myristol-7-eoyl-[acyl-carrier protein] + NADP+ | cytosol | 1.1.1.100 | fabG | -
3-hydroxyacyl-[acyl-carrier-protein] dehydratase (n-C14:1) | (R)-3-hydroxy-cis-myristol-7-eoyl-[acyl-carrier protein] => H2O + Trans-3-cis-7-myristoleoyl-[acyl-carrier protein] | cytosol | 4.2.1.61 | fabA or fabZ | -
Enoyl-[acyl-carrier-protein] reductase (NADH) (n-C14:1) | H+ + NADH + Trans-3-cis-7-myristoleoyl-[acyl-carrier protein] => NAD+ + Cis-tetradec-7-enoyl-[acyl-carrier protein] (n-C14:1) | cytosol | 1.3.1.9 | fabI | -
Enoyl-[acyl-carrier-protein] reductase (NADPH) (n-C14:1) | H+ + NADPH + Trans-3-cis-7-myristoleoyl-[acyl-carrier protein] => NADP+ + Cis-tetradec-7-enoyl-[acyl-carrier protein] (n-C14:1) | cytosol | 1.3.1.10 | fabI | -
Enoyl-[acyl-carrier-protein] reductase (NADPH) (n-C12:1) | H+ + NADPH + Trans-3-cis-5-dodecenoyl-[acyl-carrier protein] => Cis-dodec-5-enoyl-[acyl-carrier protein] (n-C12:1) + NADP+ | cytosol | 1.3.1.10 | fabI | -
Enoyl-[acyl-carrier-protein] reductase (NADPH) (n-C8:0) | H+ + NADPH + Trans-Oct-2-enoyl-[acyl-carrier protein] => NADP+ + Octanoyl-ACP (n-C8:0ACP) | cytosol | 2.3.1.86 | fabI | -
Enoyl-[acyl-carrier-protein] reductase (NADPH) (n-C6:0) | H+ + NADPH + Trans-Hex-2-enoyl-[acyl-carrier protein] => Hexanoyl-ACP (n-C6:0ACP) + NADP+ | cytosol | 2.3.1.86 | fabI | -
Enoyl-[acyl-carrier-protein] reductase (NADPH) (n-C4:0) | But-2-enoyl-[acyl-carrier protein] + H+ + NADPH => Butyryl-ACP (n-C4:0ACP) + NADP+ | cytosol | 2.3.1.86 | fabI | -
D-alanine-D-alanine ligase (reversible) | 2 D-Alanine + ATP <=> ADP + D-Alanyl-D-alanine + H+ + Phosphate | cytosol | 6.3.2.4 | ddlA or ddlB | -
UDP-N-acetylmuramoyl-L-alanyl-D-glutamyl-meso-2,6-diaminopimeloyl-D-alanyl-D-alanine synthetase | D-Alanyl-D-alanine + ATP + UDP-N-acetylmuramoyl-L-alanyl-D-gamma-glutamyl-meso-2,6-diaminopimelate => ADP + H+ + Phosphate + UDP-N-acetylmuramoyl-L-alanyl-D-glutamyl-meso-2,6-diaminopimeloyl-D-alanyl-D-alanine | cytosol | 6.3.2.10 | murF | -
Phospho-N-acetylmuramoyl-pentapeptide-transferase (meso-2,6-diaminopimelate) | Undecaprenyl phosphate + UDP-N-acetylmuramoyl-L-alanyl-D-glutamyl-meso-2,6-diaminopimeloyl-D-alanyl-D-alanine => Undecaprenyl-diphospho-N-acetylmuramoyl-L-alanyl-D-glutamyl-meso-2,6-diaminopimeloyl-D-alanyl-D-alanine + UMP | cytosol | 2.7.8.13 | mraY | -
UDP-N-acetylglucosamine-N-acetylmuramyl-(pentapeptide)pyrophosphoryl-undecaprenol N-acetylglucosamine transferase | UDP-N-acetyl-D-glucosamine + Undecaprenyl-diphospho-N-acetylmuramoyl-L-alanyl-D-glutamyl-meso-2,6-diaminopimeloyl-D-alanyl-D-alanine => H+ + Undecaprenyl-diphospho-N-acetylmuramoyl-(N-acetylglucosamine)-L-ala-D-glu-meso-2,6-diaminopimeloyl-D-ala-D-ala + UDP | cytosol | 2.4.1.227 | murG | -
Fatty-acid-CoA ligase (decanoate transport via vectoral Co-A coupling) | ATP [cytosol] + CoA [cytosol] + Decanoate (n-C10:0) [periplasm] + H+ [periplasm] => AMP [cytosol] + Decanoyl-CoA (n-C10:0CoA) [cytosol] + H+ [cytosol] + Diphosphate [cytosol] | several | - | fadD or fadK | -
Fatty-acid-CoA thioesterase (decanoate) | Decanoyl-CoA (n-C10:0CoA) + H2O => CoA + Decanoate (n-C10:0) + H+ | cytosol | 3.1.2.2 | tesB | -
Fatty-acid-CoA ligase (dodecanoate transport via vectoral Co-A coupling) | ATP [cytosol] + CoA [cytosol] + Dodecanoate (n-C12:0) [periplasm] + H+ [periplasm] => AMP [cytosol] + Dodecanoyl-CoA (n-C12:0CoA) [cytosol] + H+ [cytosol] + Diphosphate [cytosol] | several | - | fadK or fadD | -
Fatty-acid-CoA thioesterase (dodecanoate) | Dodecanoyl-CoA (n-C12:0CoA) + H2O => CoA + Dodecanoate (n-C12:0) + H+ | cytosol | 3.1.2.2 | tesB | -
Fatty-acid-CoA ligase (tetradecanoate transport via vectoral Co-A coupling) | ATP [cytosol] + CoA [cytosol] + H+ [periplasm] + Tetradecanoate (n-C14:0) [periplasm] => AMP [cytosol] + H+ [cytosol] + Diphosphate [cytosol] + Tetradecanoyl-CoA (n-C14:0CoA) [cytosol] | several | - | fadK or fadD | -
Fatty-acid-CoA thioesterase (tetradecanoate) | H2O + Tetradecanoyl-CoA (n-C14:0CoA) => CoA + H+ + Tetradecanoate (n-C14:0) | cytosol | 3.1.2.2 | tesB | -
Fatty-acid-CoA ligase (tetradecenoate transport via vectoral Co-A coupling) | ATP [cytosol] + CoA [cytosol] + H+ [periplasm] + Tetradecenoate (n-C14:1) [periplasm] => AMP [cytosol] + H+ [cytosol] + Diphosphate [cytosol] + Tetradecenoyl-CoA (n-C14:1CoA) [cytosol] | several | - | fadK or fadD | -
Fatty-acid-CoA thioesterase (tetradecenoate) | H2O + Tetradecenoyl-CoA (n-C14:1CoA) => CoA + H+ + Tetradecenoate (n-C14:1) | cytosol | - | tesB | -
Fatty-acid-CoA ligase (hexadecanoate transport via vectoral Co-A coupling) | ATP [cytosol] + CoA [cytosol] + H+ [periplasm] + Hexadecanoate (n-C16:0) [periplasm] => AMP [cytosol] + H+ [cytosol] + Palmitoyl-CoA (n-C16:0CoA) [cytosol] + Diphosphate [cytosol] | several | - | fadK or fadD | -
Fatty-acid-CoA thioesterase (hexadecanoate) | H2O + Palmitoyl-CoA (n-C16:0CoA) => CoA + H+ + Hexadecanoate (n-C16:0) | cytosol | 3.1.2.22, 3.1.2.2 | tesB | -
Fatty-acid-CoA ligase (hexadecenoate transport via vectoral Co-A coupling) | ATP [cytosol] + CoA [cytosol] + H+ [periplasm] + Hexadecenoate (n-C16:1) [periplasm] => AMP [cytosol] + H+ [cytosol] + Hexadecenoyl-CoA (n-C16:1CoA) [cytosol] + Diphosphate [cytosol] | several | - | fadD or fadK | -
Fatty-acid-CoA thioesterase (hexadecenoate) | H2O + Hexadecenoyl-CoA (n-C16:1CoA) => CoA + H+ + Hexadecenoate (n-C16:1) | cytosol | - | tesB | -
Fatty-acid-CoA ligase (octadecanoate transport via vectoral Co-A coupling) | ATP [cytosol] + CoA [cytosol] + H+ [periplasm] + Octadecanoate (n-C18:0) [periplasm] => AMP [cytosol] + H+ [cytosol] + Diphosphate [cytosol] + Stearoyl-CoA (n-C18:0CoA) [cytosol] | several | - | fadK or fadD | -
Fatty-acid-CoA thioesterase (octadecanoate) | H2O + Stearoyl-CoA (n-C18:0CoA) => CoA + H+ + Octadecanoate (n-C18:0) | cytosol | 3.1.2.2 | tesB | -
Ethanolamine ammonia-lyase | Ethanolamine => Acetaldehyde + Ammonium | cytosol | 4.3.1.7 | eutC and eutB | -
Fatty-acid-CoA ligase (octadecenoate transport via vectoral Co-A coupling) | ATP [cytosol] + CoA [cytosol] + H+ [periplasm] + Octadecenoate (n-C18:1) [periplasm] => AMP [cytosol] + H+ [cytosol] + Octadecenoyl-CoA (n-C18:1CoA) [cytosol] + Diphosphate [cytosol] | several | - | fadD or fadK | -
Fatty-acid-CoA thioesterase (octadecenoate) | H2O + Octadecenoyl-CoA (n-C18:1CoA) => CoA + H+ + Octadecenoate (n-C18:1) | cytosol | - | tesB | -
Fatty-acid-CoA ligase (hexanoate transport via vectoral Co-A coupling) | ATP [cytosol] + CoA [cytosol] + H+ [periplasm] + Hexanoate (n-C6:0) [periplasm] => AMP [cytosol] + H+ [cytosol] + Hexanoyl-CoA (n-C6:0CoA) [cytosol] + Diphosphate [cytosol] | several | - | fadD or fadK | -
Fatty-acid-CoA thioesterase (hexanoate) | H2O + Hexanoyl-CoA (n-C6:0CoA) => CoA + H+ + Hexanoate (n-C6:0) | cytosol | - | tesB | -
Fatty-acid-CoA ligase (octanoate transport via vectoral Co-A coupling) | ATP [cytosol] + CoA [cytosol] + H+ [periplasm] + Octanoate (n-C8:0) [periplasm] => AMP [cytosol] + H+ [cytosol] + Octanoyl-CoA (n-C8:0CoA) [cytosol] + Diphosphate [cytosol] | several | - | fadD or fadK | -
Fatty-acid-CoA thioesterase (octanoate) | H2O + Octanoyl-CoA (n-C8:0CoA) => CoA + H+ + Octanoate (n-C8:0) | cytosol | - | tesB | -
Glucosamine-1-phosphate N-acetyltransferase | Acetyl-CoA + D-Glucosamine 1-phosphate => N-Acetyl-D-glucosamine 1-phosphate + CoA + H+ | cytosol | 2.3.1.4, 2.3.1.157 | glmU | -
UDP-N-acetylglucosamine diphosphorylase | N-Acetyl-D-glucosamine 1-phosphate + H+ + UTP => Diphosphate + UDP-N-acetyl-D-glucosamine | cytosol | 2.7.7.23 | glmU | -
UDP-N-acetylglucosamine:undecaprenylphosphate N-acetylglucosamine -1-phosphate transferase | UDP-N-acetyl-D-glucosamine + Undecaprenyl phosphate => UMP + Undecaprenyl diphospho N-acetyl-glucosamine | cytosol | - | wecA | -
UDP-N-acetyl-D-mannosaminuronic acid transferase | UDP-N-acetyl-D-mannosaminouronate + Undecaprenyl diphospho N-acetyl-glucosamine => H+ + UDP + Undecaprenyl-diphospho-N-acetylglucosamine-N-acetylmannosaminuronate | cytosol | 2.4.1.180 | SbBS512_E4126 | -
DTDP-N-4-acetamido-4,6-dideoxy-D-galactose transferase | DTDP-4-acetamido-4,6-dideoxy-D-galactose + Undecaprenyl-diphospho-N-acetylglucosamine-N-acetylmannosaminuronate => DTDP + H+ + Undecaprenyl-diphospho N-acetylglucosamine-N-acetylmannosaminuronate-N-acetamido-4,6-dideoxy-D-galactose | cytosol | 2.4.1.325 | wecF | -
UDP-N-acetylglucosamine 2-epimerase | UDP-N-acetyl-D-glucosamine <=> UDP-N-acetyl-D-mannosamine | cytosol | 5.1.3.14 | SbBS512_E4135 | -
UDP-N-acetyl-D-mannosamine oxidoreductase | H2O + 2 NAD+ + UDP-N-acetyl-D-mannosamine => 3 H+ + 2 NADH + UDP-N-acetyl-D-mannosaminouronate | cytosol | 1.1.1.336 | wecC | -
UDP-N-acetylglucosamine 1-carboxyvinyltransferase | Phosphoenolpyruvate + UDP-N-acetyl-D-glucosamine => Phosphate + UDP-N-acetyl-3-O-(1-carboxyvinyl)-D-glucosamine | cytosol | 2.5.1.7 | murA | -
UDP-N-acetylenolpyruvoylglucosamine reductase | H+ + NADPH + UDP-N-acetyl-3-O-(1-carboxyvinyl)-D-glucosamine => NADP+ + UDP-N-acetylmuramate | cytosol | 1.3.1.98 | murB | -
UDP-N-acetylmuramoyl-L-alanine synthetase | L-Alanine + ATP + UDP-N-acetylmuramate => ADP + H+ + Phosphate + UDP-N-acetylmuramoyl-L-alanine | cytosol | 6.3.2.8 | murC | -
UDP-N-acetylmuramoyl-L-alanyl-D-glutamate synthetase | ATP + D-Glutamate + UDP-N-acetylmuramoyl-L-alanine => ADP + H+ + Phosphate + UDP-N-acetylmuramoyl-L-alanyl-D-glutamate | cytosol | 6.3.2.9 | murD | -
UDP-N-acetylmuramoyl-L-alanyl-D-glutamyl-meso-2,6-diaminopimelate synthetase | Meso-2,6-Diaminoheptanedioate + ATP + UDP-N-acetylmuramoyl-L-alanyl-D-glutamate => ADP + H+ + Phosphate + UDP-N-acetylmuramoyl-L-alanyl-D-gamma-glutamyl-meso-2,6-diaminopimelate | cytosol | 6.3.2.13 | murE | -
Glucose-1-phosphate thymidylyltransferase | DTTP + D-Glucose 1-phosphate + H+ => DTDPglucose + Diphosphate | cytosol | 2.7.7.24 | rfbA1 or rfbA | -
DTDPglucose 4,6-dehydratase | DTDPglucose => DTDP-4-dehydro-6-deoxy-D-glucose + H2O | cytosol | 4.2.1.46 | rffG or rfbB2 | -
DTDP-4-amino-4,6-dideoxy-D-glucose transaminase | DTDP-4-dehydro-6-deoxy-D-glucose + L-Glutamate => 2-Oxoglutarate + DTDP-4-amino-4,6-dideoxy-D-galactose | cytosol | 2.6.1.59 | wecE | -
DTDP-4-amino-4,6-dideoxy-D-glucose acetyltransferase | Acetyl-CoA + DTDP-4-amino-4,6-dideoxy-D-galactose => CoA + DTDP-4-acetamido-4,6-dideoxy-D-galactose + H+ | cytosol | 2.3.1.210 | wecD | -
DTDP-4-dehydrorhamnose 3,5-epimerase | DTDP-4-dehydro-6-deoxy-D-glucose => DTDP-4-dehydro-6-deoxy-L-mannose | cytosol | 5.1.3.13 | rfbC | -
DTDP-4-dehydrorhamnose reductase | DTDP-4-dehydro-6-deoxy-L-mannose + H+ + NADPH => DTDP-L-rhamnose + NADP+ | cytosol | 1.1.1.133 | rfbD | -
UTP-glucose-1-phosphate uridylyltransferase (irreversible) | D-Glucose 1-phosphate + H+ + UTP => Diphosphate + UDPglucose | cytosol | 2.7.7.9, 2.7.7.64 | galU | -
UDPglucose 6-dehydrogenase | H2O + 2 NAD+ + UDPglucose => 3 H+ + 2 NADH + UDP-D-glucuronate | cytosol | 1.1.1.22 | SbBS512_E1203 | -
Glutamine-fructose-6-phosphate transaminase | D-Fructose 6-phosphate + L-Glutamine => D-Glucosamine 6-phosphate + L-Glutamate | cytosol | 2.6.1.16 | glmS | -
Phosphoglucosamine mutase | D-Glucosamine 1-phosphate <=> D-Glucosamine 6-phosphate | cytosol | 5.4.2.10 | glmM | -
Glutamate racemase | D-Glutamate <=> L-Glutamate | cytosol | 5.1.1.3 | murI | -
Myo-inositol 1-phosphatase | H2O + 1D-myo-Inositol 1-phosphate => Myo-Inositol + Phosphate | cytosol | 3.1.3.25 | suhB | -
Undecaprenyl-diphosphatase | H2O + Undecaprenyl diphosphate => H+ + Phosphate + Undecaprenyl phosphate | cytosol | - | SbBS512_E2504 or pgpB or bacA | -
Undecaprenyl-diphosphatase (periplasm) | H2O + Undecaprenyl diphosphate => H+ + Phosphate + Undecaprenyl phosphate | periplasm | - | pgpB or bacA or SbBS512_E2504 | -
GDP-4-dehydro-6-deoxy-D-mannose epimerase | GDP-4-dehydro-6-deoxy-D-mannose => GDP-4-oxo-L-fucose | cytosol | 5 | fcl | -
GDP-4-oxo-L-fucose reductase | GDP-4-oxo-L-fucose + H+ + NADPH => GDP-L-fucose + NADP+ | cytosol | 1.1.1.271 | fcl | -
GDP-mannose mannosyl hydrolase | GDP-D-mannose + H2O => GDP + H+ + D-Mannose | cytosol | - | nudD | -
GDP-mannose phyrophosphatase | GDP-D-mannose + H2O => GMP + 2 H+ + D-Mannose 1-phosphate | cytosol | 3.6.1.-, 3.6.1.21 | SbBS512_E2835 | -
Mannose-1-phosphate guanylyltransferase (GDP) | GDP + H+ + D-Mannose 1-phosphate => GDP-D-mannose + Phosphate | cytosol | 2.7.7.22 | cpsB | -
GDP-D-mannose dehydratase | GDP-D-mannose => GDP-4-dehydro-6-deoxy-D-mannose + H2O | cytosol | 4.2.1.47 | gmd | -

Genes: fabA, fabZ, fabG, fabB, fabF, wecF, aas, acpP, wecA, SbBS512_E4126, ddlA, ddlB, fabI, acpH, tesB, fadD, fadK, eutC, eutB, glmU, rfbA1, rfbA, galU, fcl, nudD, SbBS512_E2835, glmS, murI, gmd, cpsB, suhB, glmM, mraY, wecD, wecE, rfbD, rffG, rfbB2, murE, wecC, SbBS512_E4135, murA, murG, murD, murC, murB, SbBS512_E2504, pgpB, bacA, rfbC, SbBS512_E1203, murF

Subsystem: Cell Envelope Biosynthesis